One subsystem of iEC1364_W, a genome-scale metabolic model of Escherichia coli W: 60 reactions and 15 genes.
The model file names no subsystems; reactions are grouped by the subsystem or pathway that their identifiers have in BiGG, VMH, KEGG or MetaCyc, so a group may be only a fragment of its pathway.

1. Acyl-CoA dehydrogenase (octadecanoyl-CoA)
   Flavin adenine dinucleotide oxidized + Stearoyl-CoA (n-C18:0CoA) <-> Flavin adenine dinucleotide reduced + Trans-Octadec-2-enoyl-CoA  (cytosol)
   Genes: fadE [ECW_m0241]
   Rhea 40846, 47240; MetaNetX MNXR95317

2. 3-hydroxyacyl-CoA dehydratase (3-hydroxyoctadecanoyl-CoA), EC 4.2.1.134, 4.2.1.17
   (S)-3-Hydroxyoctadecanoyl-CoA <-> H2O + Trans-Octadec-2-enoyl-CoA  (cytosol)
   Genes: fadB [ECW_m4146] or fadJ [ECW_m2529]
   MetaNetX MNXR97893

3. 3-cis-2-trans-enoyl-CoA isomerase, EC 5.3.3.8
   Octadecenoyl-CoA (n-C18:1CoA) <-> Trans-Octadec-2-enoyl-CoA  (cytosol)
   Genes: fadB [ECW_m4146]
   MetaNetX MNXR96942

4. 3-cis-2-trans-enoyl-CoA isomerase, EC 5.3.3.8
   Tetradecenoyl-CoA (n-C14:1CoA) <-> Trans-Tetradec-2-enoyl-CoA  (cytosol)
   Genes: fadB [ECW_m4146]
   MetaNetX MNXR96940

5. Acyl-CoA dehydrogenase (tetradecanoyl-CoA), EC 1.3.99.3, 1.3.8.9, 1.3.99.-, 1.3.3.6, 1.3.8.8, 1.3.8.7
   Flavin adenine dinucleotide oxidized + Tetradecanoyl-CoA (n-C14:0CoA) <-> Flavin adenine dinucleotide reduced + Trans-Tetradec-2-enoyl-CoA  (cytosol)
   Genes: fadE [ECW_m0241]
   Rhea 28361, 28358; KEGG R03990; MetaNetX MNXR95300

6. 3-hydroxyacyl-CoA dehydratase (3-hydroxytetradecanoyl-CoA), EC 4.2.1.17, 4.2.1.74
   (S)-3-Hydroxytetradecanoyl-CoA <-> H2O + Trans-Tetradec-2-enoyl-CoA  (cytosol)
   Genes: fadB [ECW_m4146] or fadJ [ECW_m2529]
   Rhea 31173, 31171; KEGG R04740; MetaNetX MNXR97891

7. 3-cis-2-trans-enoyl-CoA isomerase, EC 5.3.3.8
   Hexadecenoyl-CoA (n-C16:1CoA) <-> Trans-Hexadec-2-enoyl-CoA  (cytosol)
   Genes: fadB [ECW_m4146]
   MetaNetX MNXR96941

8. Acyl-CoA dehydrogenase (hexadecanoyl-CoA), EC 1.3.99.3, 1.3.8.9, 1.3.99.-, 1.3.3.6, 1.3.8.8, 1.3.8.7
   Flavin adenine dinucleotide oxidized + Palmitoyl-CoA (n-C16:0CoA) <-> Flavin adenine dinucleotide reduced + Trans-Hexadec-2-enoyl-CoA  (cytosol)
   Genes: fadE [ECW_m0241]
   Rhea 43449, 30748; KEGG R01279; MetaNetX MNXR95301

9. 3-hydroxyacyl-CoA dehydratase (3-hydroxyhexadecanoyl-CoA), EC 4.2.1.17, 4.2.1.74
   (S)-3-Hydroxyhexadecanoyl-CoA <-> H2O + Trans-Hexadec-2-enoyl-CoA  (cytosol)
   Genes: fadB [ECW_m4146] or fadJ [ECW_m2529]
   Rhea 31163, 31166; KEGG R04738; MetaNetX MNXR97892

10. 3-cis-2-trans-enoyl-CoA isomerase, EC 5.3.3.8
   Hexadecenoyl-CoA (n-C16:1CoA) -> Trans-Hexadec-2-enoyl-CoA  (cytosol)
   Genes: fadB [ECW_m4146]
   MetaNetX MNXR96941

11. 3-cis-2-trans-enoyl-CoA isomerase, EC 5.3.3.8
   Octadecenoyl-CoA (n-C18:1CoA) -> Trans-Octadec-2-enoyl-CoA  (cytosol)
   Genes: fadB [ECW_m4146]
   MetaNetX MNXR96942

12. 3-cis-2-trans-enoyl-CoA isomerase, EC 5.3.3.8
   Tetradecenoyl-CoA (n-C14:1CoA) -> Trans-Tetradec-2-enoyl-CoA  (cytosol)
   Genes: fadB [ECW_m4146]
   MetaNetX MNXR96940

13. Acyl-CoA dehydrogenase (butanoyl-CoA), EC 1.3.99.3, 1.3.8.1, 1.3.99.-, 1.3.3.6, 1.3.8.7
   Butanoyl-CoA + Flavin adenine dinucleotide oxidized <-> Crotonoyl-CoA + Flavin adenine dinucleotide reduced  (cytosol)
   Genes: fadE [ECW_m0241]
   Rhea 24006, 30733; KEGG R01175; MetaNetX MNXR95302

14. 3-hydroxyacyl-CoA dehydratase (3-hydroxybutanoyl-CoA), EC 4.2.1.150, 4.2.1.17, 4.2.1.55
   (S)-3-Hydroxybutanoyl-CoA <-> Crotonoyl-CoA + H2O  (cytosol)
   Genes: fadB [ECW_m4146] or fadJ [ECW_m2529]
   Rhea 26559, 26558; KEGG R03026; MetaNetX MNXR97883

15. Acyl-CoA dehydrogenase (hexanoyl-CoA), EC 1.3.99.3
   Flavin adenine dinucleotide oxidized + Hexanoyl-CoA (n-C6:0CoA) <-> Flavin adenine dinucleotide reduced + Trans-Hex-2-enoyl-CoA  (cytosol)
   Genes: fadE [ECW_m0241]
   MetaNetX MNXR95303

16. 3-hydroxyacyl-CoA dehydratase (3-hydroxyhexanoyl-CoA), EC 4.2.1.17, 4.2.1.74
   (S)-3-Hydroxyhexanoyl-CoA <-> H2O + Trans-Hex-2-enoyl-CoA  (cytosol)
   Genes: fadB [ECW_m4146] or fadJ [ECW_m2529]
   Rhea 30548, 30547; KEGG R04749; MetaNetX MNXR97886

17. Acyl-CoA dehydrogenase (octanoyl-CoA), EC 1.3.99.3, 1.3.99.-, 1.3.3.6, 1.3.8.8, 1.3.8.7
   Flavin adenine dinucleotide oxidized + Octanoyl-CoA (n-C8:0CoA) <-> Flavin adenine dinucleotide reduced + Trans-Oct-2-enoyl-CoA  (cytosol)
   Genes: fadE [ECW_m0241]
   Rhea 48182, 30945; KEGG R03777; MetaNetX MNXR95304

18. 3-hydroxyacyl-CoA dehydratase (3-hydroxyoctanoyl-CoA), EC 4.2.1.17, 4.2.1.74
   (S)-3-Hydroxyoctanoyl-CoA <-> H2O + Trans-Oct-2-enoyl-CoA  (cytosol)
   Genes: fadB [ECW_m4146] or fadJ [ECW_m2529]
   Rhea 31202, 31200; KEGG R04746; MetaNetX MNXR97888

19. Acyl-CoA dehydrogenase (decanoyl-CoA), EC 1.3.99.3
   Decanoyl-CoA (n-C10:0CoA) + Flavin adenine dinucleotide oxidized <-> Trans-Dec-2-enoyl-CoA + Flavin adenine dinucleotide reduced  (cytosol)
   Genes: fadE [ECW_m0241]
   MetaNetX MNXR95298

20. 3-hydroxyacyl-CoA dehydratase (3-hydroxydecanoyl-CoA), EC 4.2.1.17, 4.2.1.74
   (S)-3-Hydroxydecanoyl-CoA <-> Trans-Dec-2-enoyl-CoA + H2O  (cytosol)
   Genes: fadB [ECW_m4146] or fadJ [ECW_m2529]
   Rhea 31193, 31191; KEGG R04744; MetaNetX MNXR97889

21. Acyl-CoA dehydrogenase (dodecanoyl-CoA), EC 1.3.99.3, 1.3.99.-, 1.3.3.6, 1.3.8.8, 1.3.8.7
   Dodecanoyl-CoA (n-C12:0CoA) + Flavin adenine dinucleotide oxidized <-> Trans-Dodec-2-enoyl-CoA + Flavin adenine dinucleotide reduced  (cytosol)
   Genes: fadE [ECW_m0241]
   Rhea 47298, 47296; KEGG R03857; MetaNetX MNXR95299

22. 3-hydroxyacyl-CoA dehydratase (3-hydroxydodecanoyl-CoA), EC 4.2.1.17, 4.2.1.74
   (S)-3-Hydroxydodecanoyl-CoA <-> Trans-Dodec-2-enoyl-CoA + H2O  (cytosol)
   Genes: fadB [ECW_m4146] or fadJ [ECW_m2529]
   Rhea 31078, 31075; KEGG R04170; MetaNetX MNXR97890

23. Acetyl-CoA ACP transacylase, EC 2.3.1.180, 2.3.1.85, 2.3.1.86, 2.3.1.179, 2.3.1.-, 2.3.1.38, 2.3.1.41
   Acyl carrier protein + Acetyl-CoA <-> Acetyl-ACP + Coenzyme A  (cytosol)
   Genes: acpP [ECW_m1202] and fabH [ECW_m1199]
   KEGG R01624; MetaNetX MNXR95376

24. Beta-ketoacyl-ACP synthase, EC 2.3.1.180, 2.3.1.85, 2.3.1.86, 2.3.1.179, 2.3.1.-, 2.3.1.41
   Acetyl-ACP + H+ + Malonyl-[acyl-carrier protein] -> Acyl carrier protein + Acetoacetyl-ACP + CO2  (cytosol)
   Genes: fabB [ECW_m2512] or fabF [ECW_m1203]
   KEGG R04355; MetaNetX MNXR100912

25. Malonyl-CoA-ACP transacylase, EC 2.3.1.85, 2.3.1.86, 2.3.1.0, 2.3.1.39, 2.3.1.-
   Acyl carrier protein + Malonyl CoA <-> Coenzyme A + Malonyl-[acyl-carrier protein]  (cytosol)
   Genes: acpP [ECW_m1202] and fabD [ECW_m1200]
   KEGG R01626; MetaNetX MNXR101421

26. Beta-ketoacyl-ACP synthase (2), EC 2.3.1.180
   Acetyl-CoA + H+ + Malonyl-[acyl-carrier protein] -> Acetoacetyl-ACP + CO2 + Coenzyme A  (cytosol)
   Genes: fabH [ECW_m1199]
   KEGG R10707; MetaNetX MNXR100913

27. Malonyl-ACP decarboxylase, EC 4.1.1.87
   H+ + Malonyl-[acyl-carrier protein] -> Acetyl-ACP + CO2  (cytosol)
   Genes: fabB [ECW_m2512]
   KEGG R09482; MetaNetX MNXR101327

28. Acetyl-CoA C-acetyltransferase, EC 2.3.1.9
   2 Acetyl-CoA <-> Acetoacetyl-CoA + Coenzyme A  (cytosol)
   Genes: Deleted [deleted] or fadI [ECW_m2530] or fadA [ECW_m4145]
   Rhea 21038, 21037; KEGG R00238; MetaNetX MNXR95194

29. 3-hydroxyacyl-CoA dehydrogenase (acetoacetyl-CoA), EC 1.1.1.35
   Acetoacetyl-CoA + H+ + Nicotinamide adenine dinucleotide - reduced <-> (S)-3-Hydroxybutanoyl-CoA + Nicotinamide adenine dinucleotide  (cytosol)
   Genes: fadB [ECW_m4146] or fadJ [ECW_m2529]
   Rhea 30801, 30802; KEGG R01975; MetaNetX MNXR100541

30. 3-hydroxyacyl-CoA dehydrogenase (acetoacetyl-CoA), EC 1.1.1.35
   (S)-3-Hydroxybutanoyl-CoA + Nicotinamide adenine dinucleotide -> Acetoacetyl-CoA + H+ + Nicotinamide adenine dinucleotide - reduced  (cytosol)
   Genes: fadB [ECW_m4146] or fadJ [ECW_m2529]
   Rhea 30801, 30802; KEGG R01975; MetaNetX MNXR100541

31. 3-ketoacyl-CoA thiolase, EC 2.3.1.9
   Acetoacetyl-CoA + Coenzyme A -> 2 Acetyl-CoA  (cytosol)
   Genes: fadI [ECW_m2530] or fadA [ECW_m4145]
   Rhea 21038, 21037; KEGG R00238; MetaNetX MNXR95194

32. Acetyl-CoA C-acyltransferase (butanoyl-CoA) (r), EC 2.3.1.9, 2.3.1.16
   Acetyl-CoA + Butanoyl-CoA <-> 3-Oxohexanoyl-CoA + Coenzyme A  (cytosol)
   Genes: fadI [ECW_m2530] or fadA [ECW_m4145]
   Rhea 31114, 31113; KEGG R01177; MetaNetX MNXR95196

33. 3-hydroxyacyl-CoA dehydrogenase (3-oxohexanoyl-CoA), EC 1.1.1.35, 1.1.1.211
   3-Oxohexanoyl-CoA + H+ + Nicotinamide adenine dinucleotide - reduced <-> (S)-3-Hydroxyhexanoyl-CoA + Nicotinamide adenine dinucleotide  (cytosol)
   Genes: fadB [ECW_m4146] or fadJ [ECW_m2529]
   Rhea 31145, 31144; KEGG R04748; MetaNetX MNXR100543

34. 3-hydroxyacyl-CoA dehydrogenase (3-oxohexanoyl-CoA), EC 1.1.1.35, 1.1.1.211
   (S)-3-Hydroxyhexanoyl-CoA + Nicotinamide adenine dinucleotide -> 3-Oxohexanoyl-CoA + H+ + Nicotinamide adenine dinucleotide - reduced  (cytosol)
   Genes: fadB [ECW_m4146] or fadJ [ECW_m2529]
   Rhea 31145, 31144; KEGG R04748; MetaNetX MNXR100543

35. 3-ketoacyl-CoA thiolase
   3-Oxohexanoyl-CoA + Coenzyme A -> Acetyl-CoA + Butanoyl-CoA  (cytosol)
   Genes: fadA [ECW_m4145] or fadI [ECW_m2530]

36. Acetyl-CoA C-acyltransferase (hexanoyl-CoA) (r), EC 2.3.1.9
   Acetyl-CoA + Hexanoyl-CoA (n-C6:0CoA) <-> 3-Oxooctanoyl-CoA + Coenzyme A  (cytosol)
   Genes: fadI [ECW_m2530] or fadA [ECW_m4145]
   MetaNetX MNXR95197

37. 3-hydroxyacyl-CoA dehydrogenase (3-oxooctanoyl-CoA), EC 1.1.1.35, 1.1.1.211
   3-Oxooctanoyl-CoA + H+ + Nicotinamide adenine dinucleotide - reduced <-> (S)-3-Hydroxyoctanoyl-CoA + Nicotinamide adenine dinucleotide  (cytosol)
   Genes: fadB [ECW_m4146] or fadJ [ECW_m2529]
   Rhea 31196, 31198; KEGG R04745; MetaNetX MNXR100544

38. 3-hydroxyacyl-CoA dehydrogenase (3-oxooctanoyl-CoA), EC 1.1.1.35, 1.1.1.211
   (S)-3-Hydroxyoctanoyl-CoA + Nicotinamide adenine dinucleotide -> 3-Oxooctanoyl-CoA + H+ + Nicotinamide adenine dinucleotide - reduced  (cytosol)
   Genes: fadJ [ECW_m2529] or fadB [ECW_m4146]
   Rhea 31196, 31198; KEGG R04745; MetaNetX MNXR100544

39. 3-ketoacyl-CoA thiolase
   3-Oxooctanoyl-CoA + Coenzyme A -> Acetyl-CoA + Hexanoyl-CoA (n-C6:0CoA)  (cytosol)
   Genes: fadI [ECW_m2530] or fadA [ECW_m4145]

40. Acetyl-CoA C-acyltransferase (octanoyl-CoA) (r), EC 2.3.1.9, 2.3.1.16
   Acetyl-CoA + Octanoyl-CoA (n-C8:0CoA) <-> 3-Oxodecanoyl-CoA + Coenzyme A  (cytosol)
   Genes: fadI [ECW_m2530] or fadA [ECW_m4145]
   Rhea 31087, 31089; KEGG R03778; MetaNetX MNXR95198

41. 3-hydroxyacyl-CoA dehydrogenase (3-oxodecanoyl-CoA), EC 1.1.1.35, 1.1.1.211
   3-Oxodecanoyl-CoA + H+ + Nicotinamide adenine dinucleotide - reduced <-> (S)-3-Hydroxydecanoyl-CoA + Nicotinamide adenine dinucleotide  (cytosol)
   Genes: fadB [ECW_m4146] or fadJ [ECW_m2529]
   Rhea 31190, 31187; KEGG R04743; MetaNetX MNXR100545

42. 3-hydroxyacyl-CoA dehydrogenase (3-oxodecanoyl-CoA), EC 1.1.1.35, 1.1.1.211
   (S)-3-Hydroxydecanoyl-CoA + Nicotinamide adenine dinucleotide -> 3-Oxodecanoyl-CoA + H+ + Nicotinamide adenine dinucleotide - reduced  (cytosol)
   Genes: fadB [ECW_m4146] or fadJ [ECW_m2529]
   Rhea 31190, 31187; KEGG R04743; MetaNetX MNXR100545

43. 3-ketoacyl-CoA thiolase
   3-Oxodecanoyl-CoA + Coenzyme A -> Acetyl-CoA + Octanoyl-CoA (n-C8:0CoA)  (cytosol)
   Genes: fadI [ECW_m2530] or fadA [ECW_m4145]

44. Acetyl-CoA C-acyltransferase (decanoyl-CoA) (r), EC 2.3.1.9
   Acetyl-CoA + Decanoyl-CoA (n-C10:0CoA) <-> 3-Oxododecanoyl-CoA + Coenzyme A  (cytosol)
   Genes: fadI [ECW_m2530] or fadA [ECW_m4145]
   MetaNetX MNXR95199

45. 3-hydroxyacyl-CoA dehydrogenase (3-oxododecanoyl-CoA), EC 1.1.1.35, 1.1.1.211
   3-Oxododecanoyl-CoA + H+ + Nicotinamide adenine dinucleotide - reduced <-> (S)-3-Hydroxydodecanoyl-CoA + Nicotinamide adenine dinucleotide  (cytosol)
   Genes: fadB [ECW_m4146] or fadJ [ECW_m2529]
   Rhea 31182, 31181; KEGG R04741; MetaNetX MNXR100546

46. 3-hydroxyacyl-CoA dehydrogenase (3-oxododecanoyl-CoA), EC 1.1.1.35, 1.1.1.211
   (S)-3-Hydroxydodecanoyl-CoA + Nicotinamide adenine dinucleotide -> 3-Oxododecanoyl-CoA + H+ + Nicotinamide adenine dinucleotide - reduced  (cytosol)
   Genes: fadB [ECW_m4146] or fadJ [ECW_m2529]
   Rhea 31182, 31181; KEGG R04741; MetaNetX MNXR100546

47. 3-ketoacyl-CoA thiolase
   3-Oxododecanoyl-CoA + Coenzyme A -> Acetyl-CoA + Decanoyl-CoA (n-C10:0CoA)  (cytosol)
   Genes: fadI [ECW_m2530] or fadA [ECW_m4145]

48. Acetyl-CoA C-acyltransferase (dodecanoyl-CoA) (r), EC 2.3.1.9, 2.3.1.16
   Acetyl-CoA + Dodecanoyl-CoA (n-C12:0CoA) <-> 3-Oxotetradecanoyl-CoA + Coenzyme A  (cytosol)
   Genes: fadI [ECW_m2530] or fadA [ECW_m4145]
   Rhea 31093, 31094; KEGG R03858; MetaNetX MNXR95201

49. 3-hydroxyacyl-CoA dehydrogenase (3-oxotetradecanoyl-CoA), EC 1.1.1.35, 1.1.1.211
   3-Oxotetradecanoyl-CoA + H+ + Nicotinamide adenine dinucleotide - reduced <-> (S)-3-Hydroxytetradecanoyl-CoA + Nicotinamide adenine dinucleotide  (cytosol)
   Genes: fadB [ECW_m4146] or fadJ [ECW_m2529]
   Rhea 31169, 31167; KEGG R04739; MetaNetX MNXR100547

50. 3-hydroxyacyl-CoA dehydrogenase (3-oxotetradecanoyl-CoA), EC 1.1.1.35, 1.1.1.211
   (S)-3-Hydroxytetradecanoyl-CoA + Nicotinamide adenine dinucleotide -> 3-Oxotetradecanoyl-CoA + H+ + Nicotinamide adenine dinucleotide - reduced  (cytosol)
   Genes: fadB [ECW_m4146] or fadJ [ECW_m2529]
   Rhea 31169, 31167; KEGG R04739; MetaNetX MNXR100547

51. 3-ketoacyl-CoA thiolase
   3-Oxotetradecanoyl-CoA + Coenzyme A -> Acetyl-CoA + Dodecanoyl-CoA (n-C12:0CoA)  (cytosol)
   Genes: fadA [ECW_m4145] or fadI [ECW_m2530]

52. Acetyl-CoA C-acyltransferase (tetradecanoyl-CoA) (r), EC 2.3.1.9, 2.3.1.16, 2.3.1.155
   Acetyl-CoA + Tetradecanoyl-CoA (n-C14:0CoA) <-> 3-Oxohexadecanoyl-CoA + Coenzyme A  (cytosol)
   Genes: fadI [ECW_m2530] or fadA [ECW_m4145]
   Rhea 18163, 18164; KEGG R03991; MetaNetX MNXR95203

53. 3-hydroxyacyl-CoA dehydrogenase (3-oxohexadecanoyl-CoA), EC 1.1.1.35, 1.1.1.211
   3-Oxohexadecanoyl-CoA + H+ + Nicotinamide adenine dinucleotide - reduced <-> (S)-3-Hydroxyhexadecanoyl-CoA + Nicotinamide adenine dinucleotide  (cytosol)
   Genes: fadB [ECW_m4146] or fadJ [ECW_m2529]
   Rhea 31161, 31160; KEGG R04737; MetaNetX MNXR100548

54. 3-hydroxyacyl-CoA dehydrogenase (3-oxohexadecanoyl-CoA), EC 1.1.1.35, 1.1.1.211
   (S)-3-Hydroxyhexadecanoyl-CoA + Nicotinamide adenine dinucleotide -> 3-Oxohexadecanoyl-CoA + H+ + Nicotinamide adenine dinucleotide - reduced  (cytosol)
   Genes: fadB [ECW_m4146] or fadJ [ECW_m2529]
   Rhea 31161, 31160; KEGG R04737; MetaNetX MNXR100548

55. 3-ketoacyl-CoA thiolase
   3-Oxohexadecanoyl-CoA + Coenzyme A -> Acetyl-CoA + Tetradecanoyl-CoA (n-C14:0CoA)  (cytosol)
   Genes: fadA [ECW_m4145] or fadI [ECW_m2530]

56. Acetyl-CoA acyltransferase (hexadecanoyl-CoA), (r)
   3-Oxooctadecanoyl-CoA + Coenzyme A <-> Acetyl-CoA + Palmitoyl-CoA (n-C16:0CoA)  (cytosol)
   Genes: fadI [ECW_m2530] or fadA [ECW_m4145]
   Rhea 35282, 35280; MetaNetX MNXR95204

57. Acetyl-CoA carboxylase, EC 6.4.1.2
   Acetyl-CoA + ATP + Bicarbonate -> ADP + H+ + Malonyl CoA + Phosphate  (cytosol)
   Genes: accA [ECW_m0181] and accD [ECW_m2505] and accB [ECW_m3521] and accC [ECW_m3522]
   Rhea 11308, 11311; KEGG R00742; MetaNetX MNXR95219

58. 3-hydroxyacyl-CoA dehydrogenase (3-oxooctadecanoyl-CoA), peroxisomal, EC 1.1.1.35
   3-Oxooctadecanoyl-CoA + H+ + Nicotinamide adenine dinucleotide - reduced <-> (S)-3-Hydroxyoctadecanoyl-CoA + Nicotinamide adenine dinucleotide  (cytosol)
   Genes: fadB [ECW_m4146] or fadJ [ECW_m2529]
   MetaNetX MNXR100549

59. 3-hydroxyacyl-CoA dehydrogenase (3-oxooctadecanoyl-CoA), EC 1.1.1.35
   (S)-3-Hydroxyoctadecanoyl-CoA + Nicotinamide adenine dinucleotide -> 3-Oxooctadecanoyl-CoA + H+ + Nicotinamide adenine dinucleotide - reduced  (cytosol)
   Genes: fadB [ECW_m4146] or fadJ [ECW_m2529]
   MetaNetX MNXR100549

60. Acetyl-CoA acyltransferase (hexadecanoyl-CoA), (r)
   3-Oxooctadecanoyl-CoA + Coenzyme A -> Acetyl-CoA + Palmitoyl-CoA (n-C16:0CoA)  (cytosol)
   Genes: fadA [ECW_m4145] or fadI [ECW_m2530]
   Rhea 35282, 35280; MetaNetX MNXR95204

Genes: fadE, acpP, fabH, Deleted, fadI, fadA, accA, accD, accB, accC, fadB, fadJ, fabB, fabF, fabD

Subsystem: Membrane Lipid Metabolism